# GNAZ (part 1 of 3)
Type: protein
Organism: Homo sapiens
Identifier: P19086
Protein name: Guanine nucleotide-binding protein G(z) subunit alpha

Curated causal relations that act on it:
ADORA1 (Adenosine receptor A1) up-regulates the activity of GNAZ by binding.
  Evidence (PMID 35302493; Homo sapiens, HEK-293A cell; Subtype(s): Gz; Source: Bouvier; Cell line: HEK293T (Bouvier); % of 1' G protein subtype (GproteinDb merged): 86%): This study describes the development and validation of a genetically encoded ebBRET-based biosensor platform allowing live-cell mapping of GPCR-G protein coupling preferences covering 12 heterotrimeric G proteins. Profiling of 100 therapeutically relevant human GPCRs resulted in 1500 pathway-specific concentration-response curves and revealed a great diversity of coupling profiles ranging from exquisite selectivity to broad promiscuity.In our dataset, which is the first using unmodified GPCRs and Gα proteins (except for Gs), 29% of the receptors coupled to only one family, whereas others displayed more promiscuity by coupling to 2, 3, or 4 families (36%, 25%, and 10%, respectively).
  Evidence (PMID 31160049; Homo sapiens, HEK-293A cell; GPCR-Ga dataset): Here we systematically quantified ligand-induced interactions between 148 GPCRs and all 11 unique G alpha subunit C-termini. For each receptor, we probed chimeric G alpha subunit activation via a transforming growth factor-alpha (TGF alpha) shedding response in HEK293 cells lacking endogenous Gq/11- and G12/13- signaling.   We defined positive coupling if any member of the subfamily scored LogRAi ≥ -1 and negative coupling if all of the members scored LogRAi < -1 (Figure 3A-B). ROC analysis gives AUC = 0.78 (Figure S4A) when considering high-confidence known coupling data and suggested a threshold of LogRAi ≥ -1.0 for defining true couplings.   The score associated to this interaction has a LogRAi ≥ -1.0.

ADORA2A (Adenosine receptor A2a) up-regulates the activity of GNAZ by binding.
  Evidence (PMID 31160049; Homo sapiens, HEK-293A cell; GPCR-Ga dataset): Here we systematically quantified ligand-induced interactions between 148 GPCRs and all 11 unique G alpha subunit C-termini. For each receptor, we probed chimeric G alpha subunit activation via a transforming growth factor-alpha (TGF alpha) shedding response in HEK293 cells lacking endogenous Gq/11- and G12/13- signaling.   We defined positive coupling if any member of the subfamily scored LogRAi ≥ -1 and negative coupling if all of the members scored LogRAi < -1 (Figure 3A-B). ROC analysis gives AUC = 0.78 (Figure S4A) when considering high-confidence known coupling data and suggested a threshold of LogRAi ≥ -1.0 for defining true couplings.   The score associated to this interaction has a LogRAi ≥ -1.0.

ADORA2B (Adenosine receptor A2b) up-regulates the activity of GNAZ by binding.
  Evidence (PMID 31160049; Homo sapiens, HEK-293A cell; GPCR-Ga dataset): Here we systematically quantified ligand-induced interactions between 148 GPCRs and all 11 unique G alpha subunit C-termini. For each receptor, we probed chimeric G alpha subunit activation via a transforming growth factor-alpha (TGF alpha) shedding response in HEK293 cells lacking endogenous Gq/11- and G12/13- signaling.   We defined positive coupling if any member of the subfamily scored LogRAi ≥ -1 and negative coupling if all of the members scored LogRAi < -1 (Figure 3A-B). ROC analysis gives AUC = 0.78 (Figure S4A) when considering high-confidence known coupling data and suggested a threshold of LogRAi ≥ -1.0 for defining true couplings.   The score associated to this interaction has a LogRAi ≥ -1.0.

ADRA2A (Alpha-2A adrenergic receptor) up-regulates the activity of GNAZ by binding.
  Evidence (PMID 35302493; Homo sapiens, HEK-293A cell; Subtype(s): Gz; Source: Bouvier; Cell line: HEK293T (Bouvier); % of 1' G protein subtype (GproteinDb merged): 100%): This study describes the development and validation of a genetically encoded ebBRET-based biosensor platform allowing live-cell mapping of GPCR-G protein coupling preferences covering 12 heterotrimeric G proteins. Profiling of 100 therapeutically relevant human GPCRs resulted in 1500 pathway-specific concentration-response curves and revealed a great diversity of coupling profiles ranging from exquisite selectivity to broad promiscuity.In our dataset, which is the first using unmodified GPCRs and Gα proteins (except for Gs), 29% of the receptors coupled to only one family, whereas others displayed more promiscuity by coupling to 2, 3, or 4 families (36%, 25%, and 10%, respectively).
  Evidence (PMID 31160049; Homo sapiens, HEK-293A cell; GPCR-Ga dataset): Here we systematically quantified ligand-induced interactions between 148 GPCRs and all 11 unique G alpha subunit C-termini. For each receptor, we probed chimeric G alpha subunit activation via a transforming growth factor-alpha (TGF alpha) shedding response in HEK293 cells lacking endogenous Gq/11- and G12/13- signaling.   We defined positive coupling if any member of the subfamily scored LogRAi ≥ -1 and negative coupling if all of the members scored LogRAi < -1 (Figure 3A-B). ROC analysis gives AUC = 0.78 (Figure S4A) when considering high-confidence known coupling data and suggested a threshold of LogRAi ≥ -1.0 for defining true couplings.   The score associated to this interaction has a LogRAi ≥ -1.0.

ADRA2B (Alpha-2B adrenergic receptor) up-regulates the activity of GNAZ by binding.
  Evidence (PMID 35302493; Homo sapiens, HEK-293A cell; Subtype(s): Gz; Source: Bouvier; Cell line: HEK293T (Bouvier); % of 1' G protein subtype (GproteinDb merged): 100%): This study describes the development and validation of a genetically encoded ebBRET-based biosensor platform allowing live-cell mapping of GPCR-G protein coupling preferences covering 12 heterotrimeric G proteins. Profiling of 100 therapeutically relevant human GPCRs resulted in 1500 pathway-specific concentration-response curves and revealed a great diversity of coupling profiles ranging from exquisite selectivity to broad promiscuity.In our dataset, which is the first using unmodified GPCRs and Gα proteins (except for Gs), 29% of the receptors coupled to only one family, whereas others displayed more promiscuity by coupling to 2, 3, or 4 families (36%, 25%, and 10%, respectively).
  Evidence (PMID 31160049; Homo sapiens, HEK-293A cell; GPCR-Ga dataset): Here we systematically quantified ligand-induced interactions between 148 GPCRs and all 11 unique G alpha subunit C-termini. For each receptor, we probed chimeric G alpha subunit activation via a transforming growth factor-alpha (TGF alpha) shedding response in HEK293 cells lacking endogenous Gq/11- and G12/13- signaling.   We defined positive coupling if any member of the subfamily scored LogRAi ≥ -1 and negative coupling if all of the members scored LogRAi < -1 (Figure 3A-B). ROC analysis gives AUC = 0.78 (Figure S4A) when considering high-confidence known coupling data and suggested a threshold of LogRAi ≥ -1.0 for defining true couplings.   The score associated to this interaction has a LogRAi ≥ -1.0.

ADRA2C (Alpha-2C adrenergic receptor) up-regulates the activity of GNAZ by binding.
  Evidence (PMID 35302493; Homo sapiens, HEK-293A cell; Subtype(s): Gz; Source: Bouvier; Cell line: HEK293T (Bouvier); % of 1' G protein subtype (GproteinDb merged): 100%): This study describes the development and validation of a genetically encoded ebBRET-based biosensor platform allowing live-cell mapping of GPCR-G protein coupling preferences covering 12 heterotrimeric G proteins. Profiling of 100 therapeutically relevant human GPCRs resulted in 1500 pathway-specific concentration-response curves and revealed a great diversity of coupling profiles ranging from exquisite selectivity to broad promiscuity.In our dataset, which is the first using unmodified GPCRs and Gα proteins (except for Gs), 29% of the receptors coupled to only one family, whereas others displayed more promiscuity by coupling to 2, 3, or 4 families (36%, 25%, and 10%, respectively).
  Evidence (PMID 31160049; Homo sapiens, HEK-293A cell; GPCR-Ga dataset): Here we systematically quantified ligand-induced interactions between 148 GPCRs and all 11 unique G alpha subunit C-termini. For each receptor, we probed chimeric G alpha subunit activation via a transforming growth factor-alpha (TGF alpha) shedding response in HEK293 cells lacking endogenous Gq/11- and G12/13- signaling.   We defined positive coupling if any member of the subfamily scored LogRAi ≥ -1 and negative coupling if all of the members scored LogRAi < -1 (Figure 3A-B). ROC analysis gives AUC = 0.78 (Figure S4A) when considering high-confidence known coupling data and suggested a threshold of LogRAi ≥ -1.0 for defining true couplings.   The score associated to this interaction has a LogRAi ≥ -1.0.

ADRB1 (Beta-1 adrenergic receptor) up-regulates the activity of GNAZ by binding.
  Evidence (PMID 35302493; Homo sapiens, HEK-293A cell; Subtype(s): Gz; Source: Bouvier; Cell line: HEK293T (Bouvier); % of 1' G protein subtype (GproteinDb merged): 64%): This study describes the development and validation of a genetically encoded ebBRET-based biosensor platform allowing live-cell mapping of GPCR-G protein coupling preferences covering 12 heterotrimeric G proteins. Profiling of 100 therapeutically relevant human GPCRs resulted in 1500 pathway-specific concentration-response curves and revealed a great diversity of coupling profiles ranging from exquisite selectivity to broad promiscuity.In our dataset, which is the first using unmodified GPCRs and Gα proteins (except for Gs), 29% of the receptors coupled to only one family, whereas others displayed more promiscuity by coupling to 2, 3, or 4 families (36%, 25%, and 10%, respectively).

AGTR1 (Type-1 angiotensin II receptor) up-regulates the activity of GNAZ by binding.
  Evidence (PMID 35302493; Homo sapiens, HEK-293A cell; Subtype(s): Gz; Source: Bouvier; Cell line: HEK293T (Bouvier); % of 1' G protein subtype (GproteinDb merged): 71%): This study describes the development and validation of a genetically encoded ebBRET-based biosensor platform allowing live-cell mapping of GPCR-G protein coupling preferences covering 12 heterotrimeric G proteins. Profiling of 100 therapeutically relevant human GPCRs resulted in 1500 pathway-specific concentration-response curves and revealed a great diversity of coupling profiles ranging from exquisite selectivity to broad promiscuity.In our dataset, which is the first using unmodified GPCRs and Gα proteins (except for Gs), 29% of the receptors coupled to only one family, whereas others displayed more promiscuity by coupling to 2, 3, or 4 families (36%, 25%, and 10%, respectively).

APLNR (Apelin receptor) up-regulates the activity of GNAZ by binding.
  Evidence (PMID 35302493; Homo sapiens, HEK-293A cell; Subtype(s): Gz; Source: Bouvier; Cell line: HEK293T (Bouvier); % of 1' G protein subtype (GproteinDb merged): 85%): This study describes the development and validation of a genetically encoded ebBRET-based biosensor platform allowing live-cell mapping of GPCR-G protein coupling preferences covering 12 heterotrimeric G proteins. Profiling of 100 therapeutically relevant human GPCRs resulted in 1500 pathway-specific concentration-response curves and revealed a great diversity of coupling profiles ranging from exquisite selectivity to broad promiscuity.In our dataset, which is the first using unmodified GPCRs and Gα proteins (except for Gs), 29% of the receptors coupled to only one family, whereas others displayed more promiscuity by coupling to 2, 3, or 4 families (36%, 25%, and 10%, respectively).

AVPR1A (Vasopressin V1a receptor) up-regulates the activity of GNAZ by binding.
  Evidence (PMID 35302493; Homo sapiens, HEK-293A cell; Subtype(s): Gz; Source: Bouvier; Cell line: HEK293T (Bouvier); % of 1' G protein subtype (GproteinDb merged): 80%): This study describes the development and validation of a genetically encoded ebBRET-based biosensor platform allowing live-cell mapping of GPCR-G protein coupling preferences covering 12 heterotrimeric G proteins. Profiling of 100 therapeutically relevant human GPCRs resulted in 1500 pathway-specific concentration-response curves and revealed a great diversity of coupling profiles ranging from exquisite selectivity to broad promiscuity.In our dataset, which is the first using unmodified GPCRs and Gα proteins (except for Gs), 29% of the receptors coupled to only one family, whereas others displayed more promiscuity by coupling to 2, 3, or 4 families (36%, 25%, and 10%, respectively).

BDKRB1 (B1 bradykinin receptor) up-regulates the activity of GNAZ by binding.
  Evidence (PMID 35302493; Homo sapiens, HEK-293A cell; Subtype(s): Gz; Source: Bouvier; Cell line: HEK293T (Bouvier); % of 1' G protein subtype (GproteinDb merged): 85%): This study describes the development and validation of a genetically encoded ebBRET-based biosensor platform allowing live-cell mapping of GPCR-G protein coupling preferences covering 12 heterotrimeric G proteins. Profiling of 100 therapeutically relevant human GPCRs resulted in 1500 pathway-specific concentration-response curves and revealed a great diversity of coupling profiles ranging from exquisite selectivity to broad promiscuity.In our dataset, which is the first using unmodified GPCRs and Gα proteins (except for Gs), 29% of the receptors coupled to only one family, whereas others displayed more promiscuity by coupling to 2, 3, or 4 families (36%, 25%, and 10%, respectively).

BDKRB2 (B2 bradykinin receptor) up-regulates the activity of GNAZ by binding.
  Evidence (PMID 35302493; Homo sapiens, HEK-293A cell; Subtype(s): Gz; Source: Bouvier; Cell line: HEK293T (Bouvier); % of 1' G protein subtype (GproteinDb merged): 85%): This study describes the development and validation of a genetically encoded ebBRET-based biosensor platform allowing live-cell mapping of GPCR-G protein coupling preferences covering 12 heterotrimeric G proteins. Profiling of 100 therapeutically relevant human GPCRs resulted in 1500 pathway-specific concentration-response curves and revealed a great diversity of coupling profiles ranging from exquisite selectivity to broad promiscuity.In our dataset, which is the first using unmodified GPCRs and Gα proteins (except for Gs), 29% of the receptors coupled to only one family, whereas others displayed more promiscuity by coupling to 2, 3, or 4 families (36%, 25%, and 10%, respectively).

C5AR1 (C5a anaphylatoxin chemotactic receptor 1) up-regulates the activity of GNAZ by binding.
  Evidence (PMID 35302493; Homo sapiens, HEK-293A cell; Subtype(s): Gz; Source: Bouvier; Cell line: HEK293T (Bouvier); % of 1' G protein subtype (GproteinDb merged): 88%): This study describes the development and validation of a genetically encoded ebBRET-based biosensor platform allowing live-cell mapping of GPCR-G protein coupling preferences covering 12 heterotrimeric G proteins. Profiling of 100 therapeutically relevant human GPCRs resulted in 1500 pathway-specific concentration-response curves and revealed a great diversity of coupling profiles ranging from exquisite selectivity to broad promiscuity.In our dataset, which is the first using unmodified GPCRs and Gα proteins (except for Gs), 29% of the receptors coupled to only one family, whereas others displayed more promiscuity by coupling to 2, 3, or 4 families (36%, 25%, and 10%, respectively).

CALCR (Calcitonin receptor) up-regulates the activity of GNAZ by binding.
  Evidence (PMID 35302493; Homo sapiens, HEK-293A cell; Subtype(s): Gz; Source: Bouvier; Cell line: HEK293T (Bouvier); % of 1' G protein subtype (GproteinDb merged): 63%): This study describes the development and validation of a genetically encoded ebBRET-based biosensor platform allowing live-cell mapping of GPCR-G protein coupling preferences covering 12 heterotrimeric G proteins. Profiling of 100 therapeutically relevant human GPCRs resulted in 1500 pathway-specific concentration-response curves and revealed a great diversity of coupling profiles ranging from exquisite selectivity to broad promiscuity.In our dataset, which is the first using unmodified GPCRs and Gα proteins (except for Gs), 29% of the receptors coupled to only one family, whereas others displayed more promiscuity by coupling to 2, 3, or 4 families (36%, 25%, and 10%, respectively).

CCKAR (Cholecystokinin receptor type A) up-regulates the activity of GNAZ by binding.
  Evidence (PMID 35302493; Homo sapiens, HEK-293A cell; Subtype(s): Gz; Source: Bouvier; Cell line: HEK293T (Bouvier); % of 1' G protein subtype (GproteinDb merged): 80%): This study describes the development and validation of a genetically encoded ebBRET-based biosensor platform allowing live-cell mapping of GPCR-G protein coupling preferences covering 12 heterotrimeric G proteins. Profiling of 100 therapeutically relevant human GPCRs resulted in 1500 pathway-specific concentration-response curves and revealed a great diversity of coupling profiles ranging from exquisite selectivity to broad promiscuity.In our dataset, which is the first using unmodified GPCRs and Gα proteins (except for Gs), 29% of the receptors coupled to only one family, whereas others displayed more promiscuity by coupling to 2, 3, or 4 families (36%, 25%, and 10%, respectively).

CCR5 (C-C chemokine receptor type 5) up-regulates the activity of GNAZ by binding.
  Evidence (PMID 35302493; Homo sapiens, HEK-293A cell; Subtype(s): Gz; Source: Bouvier; Cell line: HEK293T (Bouvier); % of 1' G protein subtype (GproteinDb merged): 100%): This study describes the development and validation of a genetically encoded ebBRET-based biosensor platform allowing live-cell mapping of GPCR-G protein coupling preferences covering 12 heterotrimeric G proteins. Profiling of 100 therapeutically relevant human GPCRs resulted in 1500 pathway-specific concentration-response curves and revealed a great diversity of coupling profiles ranging from exquisite selectivity to broad promiscuity.In our dataset, which is the first using unmodified GPCRs and Gα proteins (except for Gs), 29% of the receptors coupled to only one family, whereas others displayed more promiscuity by coupling to 2, 3, or 4 families (36%, 25%, and 10%, respectively).

CCR6 (C-C chemokine receptor type 6) up-regulates the activity of GNAZ by binding.
  Evidence (PMID 35302493; Homo sapiens, HEK-293A cell; Subtype(s): Gz; Source: Bouvier; Cell line: HEK293T (Bouvier); % of 1' G protein subtype (GproteinDb merged): 95%): This study describes the development and validation of a genetically encoded ebBRET-based biosensor platform allowing live-cell mapping of GPCR-G protein coupling preferences covering 12 heterotrimeric G proteins. Profiling of 100 therapeutically relevant human GPCRs resulted in 1500 pathway-specific concentration-response curves and revealed a great diversity of coupling profiles ranging from exquisite selectivity to broad promiscuity.In our dataset, which is the first using unmodified GPCRs and Gα proteins (except for Gs), 29% of the receptors coupled to only one family, whereas others displayed more promiscuity by coupling to 2, 3, or 4 families (36%, 25%, and 10%, respectively).

CHRM1 (Muscarinic acetylcholine receptor M1) up-regulates the activity of GNAZ by binding.
  Evidence (PMID 35302493; Homo sapiens, HEK-293A cell; Subtype(s): Gz; Source: Bouvier; Cell line: HEK293T (Bouvier); % of 1' G protein subtype (GproteinDb merged): 68%): This study describes the development and validation of a genetically encoded ebBRET-based biosensor platform allowing live-cell mapping of GPCR-G protein coupling preferences covering 12 heterotrimeric G proteins. Profiling of 100 therapeutically relevant human GPCRs resulted in 1500 pathway-specific concentration-response curves and revealed a great diversity of coupling profiles ranging from exquisite selectivity to broad promiscuity.In our dataset, which is the first using unmodified GPCRs and Gα proteins (except for Gs), 29% of the receptors coupled to only one family, whereas others displayed more promiscuity by coupling to 2, 3, or 4 families (36%, 25%, and 10%, respectively).

CHRM2 (Muscarinic acetylcholine receptor M2) up-regulates the activity of GNAZ by binding.
  Evidence (PMID 35302493; Homo sapiens, HEK-293A cell; Subtype(s): Gz; Source: Bouvier; Cell line: HEK293T (Bouvier); % of 1' G protein subtype (GproteinDb merged): 92%): This study describes the development and validation of a genetically encoded ebBRET-based biosensor platform allowing live-cell mapping of GPCR-G protein coupling preferences covering 12 heterotrimeric G proteins. Profiling of 100 therapeutically relevant human GPCRs resulted in 1500 pathway-specific concentration-response curves and revealed a great diversity of coupling profiles ranging from exquisite selectivity to broad promiscuity.In our dataset, which is the first using unmodified GPCRs and Gα proteins (except for Gs), 29% of the receptors coupled to only one family, whereas others displayed more promiscuity by coupling to 2, 3, or 4 families (36%, 25%, and 10%, respectively).

CHRM3 (Muscarinic acetylcholine receptor M3) up-regulates the activity of GNAZ by binding.
  Evidence (PMID 35302493; Homo sapiens, HEK-293A cell; Subtype(s): Gz; Source: Bouvier; Cell line: HEK293T (Bouvier); % of 1' G protein subtype (GproteinDb merged): 67%): This study describes the development and validation of a genetically encoded ebBRET-based biosensor platform allowing live-cell mapping of GPCR-G protein coupling preferences covering 12 heterotrimeric G proteins. Profiling of 100 therapeutically relevant human GPCRs resulted in 1500 pathway-specific concentration-response curves and revealed a great diversity of coupling profiles ranging from exquisite selectivity to broad promiscuity.In our dataset, which is the first using unmodified GPCRs and Gα proteins (except for Gs), 29% of the receptors coupled to only one family, whereas others displayed more promiscuity by coupling to 2, 3, or 4 families (36%, 25%, and 10%, respectively).

CHRM4 (Muscarinic acetylcholine receptor M4) up-regulates the activity of GNAZ by binding.
  Evidence (PMID 35302493; Homo sapiens, HEK-293A cell; Subtype(s): Gz; Source: Bouvier; Cell line: HEK293T (Bouvier); % of 1' G protein subtype (GproteinDb merged): 90%): This study describes the development and validation of a genetically encoded ebBRET-based biosensor platform allowing live-cell mapping of GPCR-G protein coupling preferences covering 12 heterotrimeric G proteins. Profiling of 100 therapeutically relevant human GPCRs resulted in 1500 pathway-specific concentration-response curves and revealed a great diversity of coupling profiles ranging from exquisite selectivity to broad promiscuity.In our dataset, which is the first using unmodified GPCRs and Gα proteins (except for Gs), 29% of the receptors coupled to only one family, whereas others displayed more promiscuity by coupling to 2, 3, or 4 families (36%, 25%, and 10%, respectively).

CHRM5 (Muscarinic acetylcholine receptor M5) up-regulates the activity of GNAZ by binding.
  Evidence (PMID 31160049; Homo sapiens; GPCR-Ga dataset): Here we systematically quantified ligand-induced interactions between 148 GPCRs and all 11 unique G alpha subunit C-termini. For each receptor, we probed chimeric G alpha subunit activation via a transforming growth factor-alpha (TGF alpha) shedding response in HEK293 cells lacking endogenous Gq/11- and G12/13- signaling.   We defined positive coupling if any member of the subfamily scored LogRAi ≥ -1 and negative coupling if all of the members scored LogRAi < -1 (Figure 3A-B). ROC analysis gives AUC = 0.78 (Figure S4A) when considering high-confidence known coupling data and suggested a threshold of LogRAi ≥ -1.0 for defining true couplings.   The score associated to this interaction has a LogRAi ≥ -1.0.

CNR1 (Cannabinoid receptor 1) up-regulates the activity of GNAZ by binding.
  Evidence (PMID 35302493; Homo sapiens, HEK-293A cell; Subtype(s): Gz; Source: Bouvier; Cell line: HEK293T (Bouvier); % of 1' G protein subtype (GproteinDb merged): 92%): This study describes the development and validation of a genetically encoded ebBRET-based biosensor platform allowing live-cell mapping of GPCR-G protein coupling preferences covering 12 heterotrimeric G proteins. Profiling of 100 therapeutically relevant human GPCRs resulted in 1500 pathway-specific concentration-response curves and revealed a great diversity of coupling profiles ranging from exquisite selectivity to broad promiscuity.In our dataset, which is the first using unmodified GPCRs and Gα proteins (except for Gs), 29% of the receptors coupled to only one family, whereas others displayed more promiscuity by coupling to 2, 3, or 4 families (36%, 25%, and 10%, respectively).
  Evidence (PMID 31160049; Homo sapiens, HEK-293A cell; GPCR-Ga dataset): Here we systematically quantified ligand-induced interactions between 148 GPCRs and all 11 unique G alpha subunit C-termini. For each receptor, we probed chimeric G alpha subunit activation via a transforming growth factor-alpha (TGF alpha) shedding response in HEK293 cells lacking endogenous Gq/11- and G12/13- signaling.   We defined positive coupling if any member of the subfamily scored LogRAi ≥ -1 and negative coupling if all of the members scored LogRAi < -1 (Figure 3A-B). ROC analysis gives AUC = 0.78 (Figure S4A) when considering high-confidence known coupling data and suggested a threshold of LogRAi ≥ -1.0 for defining true couplings.   The score associated to this interaction has a LogRAi ≥ -1.0.

CNR2 (Cannabinoid receptor 2) up-regulates the activity of GNAZ by binding.
  Evidence (PMID 31160049; Homo sapiens, HEK-293A cell; GPCR-Ga dataset): Here we systematically quantified ligand-induced interactions between 148 GPCRs and all 11 unique G alpha subunit C-termini. For each receptor, we probed chimeric G alpha subunit activation via a transforming growth factor-alpha (TGF alpha) shedding response in HEK293 cells lacking endogenous Gq/11- and G12/13- signaling.   We defined positive coupling if any member of the subfamily scored LogRAi ≥ -1 and negative coupling if all of the members scored LogRAi < -1 (Figure 3A-B). ROC analysis gives AUC = 0.78 (Figure S4A) when considering high-confidence known coupling data and suggested a threshold of LogRAi ≥ -1.0 for defining true couplings.   The score associated to this interaction has a LogRAi ≥ -1.0.
  Evidence (PMID 35302493; Homo sapiens, HEK-293A cell; Subtype(s): Gz; Source: Bouvier; Cell line: HEK293T (Bouvier); % of 1' G protein subtype (GproteinDb merged): 93%): This study describes the development and validation of a genetically encoded ebBRET-based biosensor platform allowing live-cell mapping of GPCR-G protein coupling preferences covering 12 heterotrimeric G proteins. Profiling of 100 therapeutically relevant human GPCRs resulted in 1500 pathway-specific concentration-response curves and revealed a great diversity of coupling profiles ranging from exquisite selectivity to broad promiscuity.In our dataset, which is the first using unmodified GPCRs and Gα proteins (except for Gs), 29% of the receptors coupled to only one family, whereas others displayed more promiscuity by coupling to 2, 3, or 4 families (36%, 25%, and 10%, respectively).

CRHR1 (Corticotropin-releasing hormone receptor 1) up-regulates the activity of GNAZ by binding.
  Evidence (PMID 35302493; Homo sapiens, HEK-293A cell; Subtype(s): Gz; Source: Bouvier; Cell line: HEK293T (Bouvier); % of 1' G protein subtype (GproteinDb merged): 70%): This study describes the development and validation of a genetically encoded ebBRET-based biosensor platform allowing live-cell mapping of GPCR-G protein coupling preferences covering 12 heterotrimeric G proteins. Profiling of 100 therapeutically relevant human GPCRs resulted in 1500 pathway-specific concentration-response curves and revealed a great diversity of coupling profiles ranging from exquisite selectivity to broad promiscuity.In our dataset, which is the first using unmodified GPCRs and Gα proteins (except for Gs), 29% of the receptors coupled to only one family, whereas others displayed more promiscuity by coupling to 2, 3, or 4 families (36%, 25%, and 10%, respectively).

CRHR2 (Corticotropin-releasing hormone receptor 2) up-regulates the activity of GNAZ by binding.
  Evidence (PMID 35302493; Homo sapiens, HEK-293A cell; Subtype(s): Gz; Source: Bouvier; Cell line: HEK293T (Bouvier); % of 1' G protein subtype (GproteinDb merged): 69%): This study describes the development and validation of a genetically encoded ebBRET-based biosensor platform allowing live-cell mapping of GPCR-G protein coupling preferences covering 12 heterotrimeric G proteins. Profiling of 100 therapeutically relevant human GPCRs resulted in 1500 pathway-specific concentration-response curves and revealed a great diversity of coupling profiles ranging from exquisite selectivity to broad promiscuity.In our dataset, which is the first using unmodified GPCRs and Gα proteins (except for Gs), 29% of the receptors coupled to only one family, whereas others displayed more promiscuity by coupling to 2, 3, or 4 families (36%, 25%, and 10%, respectively).

CXCR2 (C-X-C chemokine receptor type 2) up-regulates the activity of GNAZ by binding.
  Evidence (PMID 35302493; Homo sapiens, HEK-293A cell; Subtype(s): Gz; Source: Bouvier; Cell line: HEK293T (Bouvier); % of 1' G protein subtype (GproteinDb merged): 91%): This study describes the development and validation of a genetically encoded ebBRET-based biosensor platform allowing live-cell mapping of GPCR-G protein coupling preferences covering 12 heterotrimeric G proteins. Profiling of 100 therapeutically relevant human GPCRs resulted in 1500 pathway-specific concentration-response curves and revealed a great diversity of coupling profiles ranging from exquisite selectivity to broad promiscuity.In our dataset, which is the first using unmodified GPCRs and Gα proteins (except for Gs), 29% of the receptors coupled to only one family, whereas others displayed more promiscuity by coupling to 2, 3, or 4 families (36%, 25%, and 10%, respectively).

CXCR4 (C-X-C chemokine receptor type 4) up-regulates the activity of GNAZ by binding.
  Evidence (PMID 35302493; Homo sapiens, HEK-293A cell; Subtype(s): Gz; Source: Bouvier; Cell line: HEK293T (Bouvier); % of 1' G protein subtype (GproteinDb merged): 88%): This study describes the development and validation of a genetically encoded ebBRET-based biosensor platform allowing live-cell mapping of GPCR-G protein coupling preferences covering 12 heterotrimeric G proteins. Profiling of 100 therapeutically relevant human GPCRs resulted in 1500 pathway-specific concentration-response curves and revealed a great diversity of coupling profiles ranging from exquisite selectivity to broad promiscuity.In our dataset, which is the first using unmodified GPCRs and Gα proteins (except for Gs), 29% of the receptors coupled to only one family, whereas others displayed more promiscuity by coupling to 2, 3, or 4 families (36%, 25%, and 10%, respectively).

CXCR5 (C-X-C chemokine receptor type 5) up-regulates the activity of GNAZ by binding.
  Evidence (PMID 35302493; Homo sapiens, HEK-293A cell; Subtype(s): Gz; Source: Bouvier; Cell line: HEK293T (Bouvier); % of 1' G protein subtype (GproteinDb merged): 99%): This study describes the development and validation of a genetically encoded ebBRET-based biosensor platform allowing live-cell mapping of GPCR-G protein coupling preferences covering 12 heterotrimeric G proteins. Profiling of 100 therapeutically relevant human GPCRs resulted in 1500 pathway-specific concentration-response curves and revealed a great diversity of coupling profiles ranging from exquisite selectivity to broad promiscuity.In our dataset, which is the first using unmodified GPCRs and Gα proteins (except for Gs), 29% of the receptors coupled to only one family, whereas others displayed more promiscuity by coupling to 2, 3, or 4 families (36%, 25%, and 10%, respectively).

CYSLTR1 (Cysteinyl leukotriene receptor 1) up-regulates the activity of GNAZ by binding.
  Evidence (PMID 35302493; Homo sapiens, HEK-293A cell; Subtype(s): Gz; Source: Bouvier; Cell line: HEK293T (Bouvier); % of 1' G protein subtype (GproteinDb merged): 100%): This study describes the development and validation of a genetically encoded ebBRET-based biosensor platform allowing live-cell mapping of GPCR-G protein coupling preferences covering 12 heterotrimeric G proteins. Profiling of 100 therapeutically relevant human GPCRs resulted in 1500 pathway-specific concentration-response curves and revealed a great diversity of coupling profiles ranging from exquisite selectivity to broad promiscuity.In our dataset, which is the first using unmodified GPCRs and Gα proteins (except for Gs), 29% of the receptors coupled to only one family, whereas others displayed more promiscuity by coupling to 2, 3, or 4 families (36%, 25%, and 10%, respectively).

CYSLTR2 (Cysteinyl leukotriene receptor 2) up-regulates the activity of GNAZ by binding.
  Evidence (PMID 31160049; Homo sapiens, HEK-293A cell; GPCR-Ga dataset): Here we systematically quantified ligand-induced interactions between 148 GPCRs and all 11 unique G alpha subunit C-termini. For each receptor, we probed chimeric G alpha subunit activation via a transforming growth factor-alpha (TGF alpha) shedding response in HEK293 cells lacking endogenous Gq/11- and G12/13- signaling.   We defined positive coupling if any member of the subfamily scored LogRAi ≥ -1 and negative coupling if all of the members scored LogRAi < -1 (Figure 3A-B). ROC analysis gives AUC = 0.78 (Figure S4A) when considering high-confidence known coupling data and suggested a threshold of LogRAi ≥ -1.0 for defining true couplings.   The score associated to this interaction has a LogRAi ≥ -1.0.
  Evidence (PMID 35302493; Homo sapiens, HEK-293A cell; Subtype(s): Gz; Source: Bouvier; Cell line: HEK293T (Bouvier); % of 1' G protein subtype (GproteinDb merged): 90%): This study describes the development and validation of a genetically encoded ebBRET-based biosensor platform allowing live-cell mapping of GPCR-G protein coupling preferences covering 12 heterotrimeric G proteins. Profiling of 100 therapeutically relevant human GPCRs resulted in 1500 pathway-specific concentration-response curves and revealed a great diversity of coupling profiles ranging from exquisite selectivity to broad promiscuity.In our dataset, which is the first using unmodified GPCRs and Gα proteins (except for Gs), 29% of the receptors coupled to only one family, whereas others displayed more promiscuity by coupling to 2, 3, or 4 families (36%, 25%, and 10%, respectively).

DRD1 (Dopamine receptor D1) up-regulates the activity of GNAZ by binding.
  Evidence (PMID 31160049; Homo sapiens, HEK-293A cell; GPCR-Ga dataset): Here we systematically quantified ligand-induced interactions between 148 GPCRs and all 11 unique G alpha subunit C-termini. For each receptor, we probed chimeric G alpha subunit activation via a transforming growth factor-alpha (TGF alpha) shedding response in HEK293 cells lacking endogenous Gq/11- and G12/13- signaling.   We defined positive coupling if any member of the subfamily scored LogRAi ≥ -1 and negative coupling if all of the members scored LogRAi < -1 (Figure 3A-B). ROC analysis gives AUC = 0.78 (Figure S4A) when considering high-confidence known coupling data and suggested a threshold of LogRAi ≥ -1.0 for defining true couplings.   The score associated to this interaction has a LogRAi ≥ -1.0.
  Evidence (PMID 35302493; Homo sapiens, HEK-293A cell; Subtype(s): Gz; Source: Bouvier; Cell line: HEK293T (Bouvier); % of 1' G protein subtype (GproteinDb merged): 61%): This study describes the development and validation of a genetically encoded ebBRET-based biosensor platform allowing live-cell mapping of GPCR-G protein coupling preferences covering 12 heterotrimeric G proteins. Profiling of 100 therapeutically relevant human GPCRs resulted in 1500 pathway-specific concentration-response curves and revealed a great diversity of coupling profiles ranging from exquisite selectivity to broad promiscuity.In our dataset, which is the first using unmodified GPCRs and Gα proteins (except for Gs), 29% of the receptors coupled to only one family, whereas others displayed more promiscuity by coupling to 2, 3, or 4 families (36%, 25%, and 10%, respectively).

DRD2 (Dopamine receptor D2) up-regulates the activity of GNAZ by binding.
  Evidence (PMID 31160049; Homo sapiens, HEK-293A cell; GPCR-Ga dataset): Here we systematically quantified ligand-induced interactions between 148 GPCRs and all 11 unique G alpha subunit C-termini. For each receptor, we probed chimeric G alpha subunit activation via a transforming growth factor-alpha (TGF alpha) shedding response in HEK293 cells lacking endogenous Gq/11- and G12/13- signaling.   We defined positive coupling if any member of the subfamily scored LogRAi ≥ -1 and negative coupling if all of the members scored LogRAi < -1 (Figure 3A-B). ROC analysis gives AUC = 0.78 (Figure S4A) when considering high-confidence known coupling data and suggested a threshold of LogRAi ≥ -1.0 for defining true couplings.   The score associated to this interaction has a LogRAi ≥ -1.0.
  Evidence (PMID 35302493; Homo sapiens, HEK-293A cell; Subtype(s): Gz; Source: Bouvier; Cell line: HEK293T (Bouvier); % of 1' G protein subtype (GproteinDb merged): 86%): This study describes the development and validation of a genetically encoded ebBRET-based biosensor platform allowing live-cell mapping of GPCR-G protein coupling preferences covering 12 heterotrimeric G proteins. Profiling of 100 therapeutically relevant human GPCRs resulted in 1500 pathway-specific concentration-response curves and revealed a great diversity of coupling profiles ranging from exquisite selectivity to broad promiscuity.In our dataset, which is the first using unmodified GPCRs and Gα proteins (except for Gs), 29% of the receptors coupled to only one family, whereas others displayed more promiscuity by coupling to 2, 3, or 4 families (36%, 25%, and 10%, respectively).

DRD3 (Dopamine receptor D3) up-regulates the activity of GNAZ by binding.
  Evidence (PMID 31160049; Homo sapiens, HEK-293A cell; GPCR-Ga dataset): Here we systematically quantified ligand-induced interactions between 148 GPCRs and all 11 unique G alpha subunit C-termini. For each receptor, we probed chimeric G alpha subunit activation via a transforming growth factor-alpha (TGF alpha) shedding response in HEK293 cells lacking endogenous Gq/11- and G12/13- signaling.   We defined positive coupling if any member of the subfamily scored LogRAi ≥ -1 and negative coupling if all of the members scored LogRAi < -1 (Figure 3A-B). ROC analysis gives AUC = 0.78 (Figure S4A) when considering high-confidence known coupling data and suggested a threshold of LogRAi ≥ -1.0 for defining true couplings.   The score associated to this interaction has a LogRAi ≥ -1.0.

DRD4 (Dopamine receptor D4) up-regulates the activity of GNAZ by binding.
  Evidence (PMID 31160049; Homo sapiens, HEK-293A cell; GPCR-Ga dataset): Here we systematically quantified ligand-induced interactions between 148 GPCRs and all 11 unique G alpha subunit C-termini. For each receptor, we probed chimeric G alpha subunit activation via a transforming growth factor-alpha (TGF alpha) shedding response in HEK293 cells lacking endogenous Gq/11- and G12/13- signaling.   We defined positive coupling if any member of the subfamily scored LogRAi ≥ -1 and negative coupling if all of the members scored LogRAi < -1 (Figure 3A-B). ROC analysis gives AUC = 0.78 (Figure S4A) when considering high-confidence known coupling data and suggested a threshold of LogRAi ≥ -1.0 for defining true couplings.   The score associated to this interaction has a LogRAi ≥ -1.0.

DRD5 (Dopamine receptor D5) up-regulates the activity of GNAZ by binding.
  Evidence (PMID 31160049; Homo sapiens, HEK-293A cell; GPCR-Ga dataset): Here we systematically quantified ligand-induced interactions between 148 GPCRs and all 11 unique G alpha subunit C-termini. For each receptor, we probed chimeric G alpha subunit activation via a transforming growth factor-alpha (TGF alpha) shedding response in HEK293 cells lacking endogenous Gq/11- and G12/13- signaling.   We defined positive coupling if any member of the subfamily scored LogRAi ≥ -1 and negative coupling if all of the members scored LogRAi < -1 (Figure 3A-B). ROC analysis gives AUC = 0.78 (Figure S4A) when considering high-confidence known coupling data and suggested a threshold of LogRAi ≥ -1.0 for defining true couplings.   The score associated to this interaction has a LogRAi ≥ -1.0.

EDNRA (Endothelin-1 receptor) up-regulates the activity of GNAZ by binding.
  Evidence (PMID 35302493; Homo sapiens, HEK-293A cell; Subtype(s): Gz; Source: Bouvier; Cell line: HEK293T (Bouvier); % of 1' G protein subtype (GproteinDb merged): 96%): This study describes the development and validation of a genetically encoded ebBRET-based biosensor platform allowing live-cell mapping of GPCR-G protein coupling preferences covering 12 heterotrimeric G proteins. Profiling of 100 therapeutically relevant human GPCRs resulted in 1500 pathway-specific concentration-response curves and revealed a great diversity of coupling profiles ranging from exquisite selectivity to broad promiscuity.In our dataset, which is the first using unmodified GPCRs and Gα proteins (except for Gs), 29% of the receptors coupled to only one family, whereas others displayed more promiscuity by coupling to 2, 3, or 4 families (36%, 25%, and 10%, respectively).
  Evidence (PMID 31160049; Homo sapiens; GPCR-Ga dataset): Here we systematically quantified ligand-induced interactions between 148 GPCRs and all 11 unique G alpha subunit C-termini. For each receptor, we probed chimeric G alpha subunit activation via a transforming growth factor-alpha (TGF alpha) shedding response in HEK293 cells lacking endogenous Gq/11- and G12/13- signaling.   We defined positive coupling if any member of the subfamily scored LogRAi ≥ -1 and negative coupling if all of the members scored LogRAi < -1 (Figure 3A-B). ROC analysis gives AUC = 0.78 (Figure S4A) when considering high-confidence known coupling data and suggested a threshold of LogRAi ≥ -1.0 for defining true couplings.   The score associated to this interaction has a LogRAi ≥ -1.0.

EDNRB (Endothelin receptor type B) up-regulates the activity of GNAZ by binding.
  Evidence (PMID 31160049; Homo sapiens, HEK-293A cell; GPCR-Ga dataset): Here we systematically quantified ligand-induced interactions between 148 GPCRs and all 11 unique G alpha subunit C-termini. For each receptor, we probed chimeric G alpha subunit activation via a transforming growth factor-alpha (TGF alpha) shedding response in HEK293 cells lacking endogenous Gq/11- and G12/13- signaling.   We defined positive coupling if any member of the subfamily scored LogRAi ≥ -1 and negative coupling if all of the members scored LogRAi < -1 (Figure 3A-B). ROC analysis gives AUC = 0.78 (Figure S4A) when considering high-confidence known coupling data and suggested a threshold of LogRAi ≥ -1.0 for defining true couplings.   The score associated to this interaction has a LogRAi ≥ -1.0.

F2R (Proteinase-activated receptor 1) up-regulates the activity of GNAZ by binding.
  Evidence (PMID 35302493; Homo sapiens, HEK-293A cell; Subtype(s): Gz; Source: Bouvier; Cell line: HEK293T (Bouvier); % of 1' G protein subtype (GproteinDb merged): 86%): This study describes the development and validation of a genetically encoded ebBRET-based biosensor platform allowing live-cell mapping of GPCR-G protein coupling preferences covering 12 heterotrimeric G proteins. Profiling of 100 therapeutically relevant human GPCRs resulted in 1500 pathway-specific concentration-response curves and revealed a great diversity of coupling profiles ranging from exquisite selectivity to broad promiscuity.In our dataset, which is the first using unmodified GPCRs and Gα proteins (except for Gs), 29% of the receptors coupled to only one family, whereas others displayed more promiscuity by coupling to 2, 3, or 4 families (36%, 25%, and 10%, respectively).
  Evidence (PMID 31160049; Homo sapiens, HEK-293A cell; GPCR-Ga dataset): Here we systematically quantified ligand-induced interactions between 148 GPCRs and all 11 unique G alpha subunit C-termini. For each receptor, we probed chimeric G alpha subunit activation via a transforming growth factor-alpha (TGF alpha) shedding response in HEK293 cells lacking endogenous Gq/11- and G12/13- signaling.   We defined positive coupling if any member of the subfamily scored LogRAi ≥ -1 and negative coupling if all of the members scored LogRAi < -1 (Figure 3A-B). ROC analysis gives AUC = 0.78 (Figure S4A) when considering high-confidence known coupling data and suggested a threshold of LogRAi ≥ -1.0 for defining true couplings.   The score associated to this interaction has a LogRAi ≥ -1.0.

F2RL1 (Proteinase-activated receptor 2) up-regulates the activity of GNAZ by binding.
  Evidence (PMID 35302493; Homo sapiens, HEK-293A cell; Subtype(s): Gz; Source: Bouvier; Cell line: HEK293T (Bouvier); % of 1' G protein subtype (GproteinDb merged): 84%): This study describes the development and validation of a genetically encoded ebBRET-based biosensor platform allowing live-cell mapping of GPCR-G protein coupling preferences covering 12 heterotrimeric G proteins. Profiling of 100 therapeutically relevant human GPCRs resulted in 1500 pathway-specific concentration-response curves and revealed a great diversity of coupling profiles ranging from exquisite selectivity to broad promiscuity.In our dataset, which is the first using unmodified GPCRs and Gα proteins (except for Gs), 29% of the receptors coupled to only one family, whereas others displayed more promiscuity by coupling to 2, 3, or 4 families (36%, 25%, and 10%, respectively).
  Evidence (PMID 31160049; Homo sapiens; GPCR-Ga dataset): Here we systematically quantified ligand-induced interactions between 148 GPCRs and all 11 unique G alpha subunit C-termini. For each receptor, we probed chimeric G alpha subunit activation via a transforming growth factor-alpha (TGF alpha) shedding response in HEK293 cells lacking endogenous Gq/11- and G12/13- signaling.   We defined positive coupling if any member of the subfamily scored LogRAi ≥ -1 and negative coupling if all of the members scored LogRAi < -1 (Figure 3A-B). ROC analysis gives AUC = 0.78 (Figure S4A) when considering high-confidence known coupling data and suggested a threshold of LogRAi ≥ -1.0 for defining true couplings.   The score associated to this interaction has a LogRAi ≥ -1.0.